MNXR155177: Transport of 21-Hydroxyallopregnanolone, Extracellular

Reaction: H(+) [side 1] + ADP [side 1] + 3alpha,21-dihydroxy-5alpha-pregnane-20-one [side 2] + phosphate [side 1] = ATP [side 1] + 3alpha,21-dihydroxy-5alpha-pregnane-20-one [side 1] + H2O [side 1]
Mass and charge balanced. Transport between compartments.
Compounds:
- H(+) (MNXM1; mnx:PROTON), H, charge 1, SMILES [H+]
- ADP (MNXM40333; chebi:456216), C10H12N5O10P2, charge -3, SMILES NC1=NC=NC2=C1N=CN2[C@@H]1O[C@H](COP(=O)([O-])OP(=O)([O-])[O-])[C@@H](O)[C@H]1O
- 3alpha,21-dihydroxy-5alpha-pregnane-20-one (MNXM730973; chebi:34461), C21H34O3, charge 0, SMILES C[C@]12CC[C@@H](O)C[C@@H]1CC[C@@H]1[C@@H]2CC[C@]2(C)[C@@H](C(=O)CO)CC[C@@H]12
- phosphate (MNXM9; chebi:43474), HO4P, charge -2, SMILES [H]OP(=O)([O-])[O-]
- ATP (MNXM3; chebi:30616), C10H12N5O13P3, charge -4, SMILES NC1=NC=NC2=C1N=CN2[C@@H]1O[C@H](COP(=O)([O-])OP(=O)([O-])OP(=O)([O-])[O-])[C@@H](O)[C@H]1O
- H2O (WATER; mnx:WATER), H2O, charge 0, SMILES [H]O[H]

The same reaction in each source database:
- BiGG CE5072te (Transport of 21-Hydroxyallopregnanolone, Extracellular): ADP C10H12N5O10P2 [cytosol] + H+ [cytosol] + Phosphate [cytosol] + 21-hydroxyallopregnanolone [extracellular] = ATP C10H12N5O13P3 [cytosol] + H2O H2O [cytosol] + 21-hydroxyallopregnanolone [cytosol]
- VMH CE5072te: Water [cytosol] + ATP [cytosol] + 21-hydroxyallopregnanolone [cytosol] => h [cytosol] + ADP [cytosol] + hydrogenphosphate [cytosol] + 21-hydroxyallopregnanolone [extracellular]
